NADH kinase
KEGG ortholog K19386
Symbol: POS5
EC: 2.7.1.86

[Functional classification]
- KEGG Orthology (KO) > Not Included in Pathway or Brite > Unclassified: metabolism > Enzymes with EC numbers
- Enzymes > 2. Transferases > 2.7  Transferring phosphorus-containing groups > 2.7.1  Phosphotransferases with an alcohol group as acceptor > 2.7.1.86  NADH kinase

[Genes in model organisms]
- Saccharomyces cerevisiae (budding yeast): POS5
- Schizosaccharomyces pombe (fission yeast): pos5

[Cross-references]
- COG: COG0061
- GO: 0042736

[References]
- Outten CE and Culotta VC. A novel NADH kinase is the mitochondrial source of NADPH in Saccharomyces cerevisiae. EMBO J 22:2015-24 (2003) doi:10.1093/emboj/cdg211
